Paper: PMC3226823
Pathway figure: Below is an illustration of the general case of sequential metabolism of substrate A to two products, primary metabolite B and secondary metabolite C
